Pathway figure: Cellular origins and related activation pathways of cancer-associated fibroblasts (CAFs): CAFs can be originated from multiple cell types by utilizing distinct mechanisms: A
Paper: Cancer-Associated Fibroblasts: Immunosuppressive Crosstalk with Tumor-Infiltrating Immune Cells and Implications for Therapeutic Resistance. Jogendra Singh Pawar, et al. Cancers (Basel). 2025 Aug;17(15). PMC12346030, F1
Candidate Homo sapiens genes, from OCR of the figure and alias matching: CXCL12, CCL5, CCL2, IGF1, WNT3A

Caption: The cellular origins and related activation pathways of cancer-associated fibroblasts (CAFs): CAFs can be originated from multiple cell types by utilizing distinct mechanisms: A. Activation—resident fibroblasts and quiescent stellate cells are converted into CAFs through stimulation by different modulators, such as TGF-β, HGF, PDGF, FGF-2, SDF-1, ROS, IGF-1 (insulin-like growth factor 1), and deficiency of vitamin A [37]; B. Recruitment and activation—mesenchymal stem cells (MSCs) can be transdifferentiated into CAFs, induced by stimulating molecules such as TGF-β1, CCL2, CCL5, CXCL12, and tumor-derived exosomes [38]; C. Transdifferentiation—adipocytes, pericytes, and smooth muscle cells can be transdifferentiated into CAFs by TGF-β1 and Wnt3a [39]; D. EndMT—endothelial cells are transformed into CAFs through endothelial–mesenchymal transition [40]; E. EMT—epithelial cells are transformed into CAFs through epithelial–mesenchymal transition [41]; F. MMT—monocytes are transformed into CAFs through monocyte–myofibroblast transdifferentiation [42] (created with BioRender.com icons)
